sulfolactate degradation I

Source: MetaCyc pathway diagram

Processes:
1. (2S)-3-sulfolactate + NAD+ <=> 3-sulfopyruvate + H+ + NADH
   catalysed by: SlcC
2. 3-sulfopyruvate + NADPH + H+ <=> NADP+ + (2R)-3-sulfolactate
   catalysed by: ComC
3. (2R)-3-sulfolactate => sulfite + H+ + pyruvate
   catalysed by: R-sulfolactate sulfo-lyase (SuyA, SuyB); 3-sulfolactate sulfo-lyase (SuyA, SuyB)

Identifier: PWY-6616
